Pathway figure: Simplified schematic presentation of HCV genotype 2a-mediated blocking of the insulin signaling pathway
Paper: Hepatitis C Virus Activates the mTOR/S6K1 Signaling Pathway in Inhibiting IRS-1 Function for Insulin Resistance. Sandip K. Bose, et al. J Virol. 2012 Jun;86(11):6315-6322. PMC3372214, F1
Automatic matches of the figure's words to Homo sapiens gene names (unchecked): IRS1, TSC2, RHEB

Caption: Simplified schematic presentation of HCV genotype 2a-mediated blocking of the insulin signaling pathway. We suggested previously that HCV infection upregulates Ser-312 phosphorylation of IRS-1 and impairs the Akt signaling pathway by modulation of Ser/Thr phosphorylation in the upstream insulin signaling pathway (). Analysis of the downstream signaling pathway reveals that HCV further downregulates tumor suppressor TSC1/TSC2, resulting in an upregulation of Rheb. This results in downstream activation of mTOR and S6K1, which in turn acts as a negative regulator of IRS-1, causing insulin resistance. Directions of solid arrows on the side indicate up- or downregulation of specific signaling molecules.
